DYRK2: innate immunity interactions
Curated in InnateDB. Organism: Homo sapiens.

APP interacts with DYRK2 (physical association). protein array, PMID 21832049
DYRK2 interacts with EGR1 (transcriptional regulation; DYRK2 dna). chromatin immunoprecipitation assay, prostate cancer cell line, PMID 19032775
Phosphorylation of CARHSP1 by DYRK2 (phosphorylation reaction; DYRK2 as enzyme, CARHSP1 as enzyme target). in-gel kinase assay, PMID 15910284; protein kinase assay, PMID 15910284